Heme O biosynthesis in Leptospira biflexa serovar Patoc (strain Patoc 1 / ATCC 23582 / Paris)

Class: Porphyrin-containing compound metabolism

Sub-pathway: heme O from protoheme
Step 1 of 1: Protoheme IX farnesyltransferase, gene ctaB (LEPBI_I2687), UniProt B0SMP1, EC 2.5.1.141
  heme b + (2E,6E)-farnesyl diphosphate + H2O = Fe(II)-heme o + diphosphate [RHEA:28070]
  Location: Cell inner membrane; Multi-pass membrane protein
  Function: Converts heme B (protoheme IX) to heme O by substitution of the vinyl group on carbon 2 of heme B porphyrin ring with a hydroxyethyl farnesyl side group.
  Evidence for the pathway: by sequence model
